N(7)-methylguanine-tRNA biosynthesis in Xanthomonas oryzae pv. oryzae (strain KACC10331 / KXO85)

Class: tRNA modification

Member: tRNA (guanine-N(7)-)-methyltransferase, gene trmB (XOO3373), UniProt Q5GXE4, EC 2.1.1.33
  guanosine(46) in tRNA + S-adenosyl-L-methionine = N(7)-methylguanosine(46) in tRNA + S-adenosyl-L-homocysteine [RHEA:42708]
  Function: Catalyzes the formation of N(7)-methylguanine at position 46 (m7G46) in tRNA.
  Evidence for the pathway: by sequence model
